Acetylthiocholine
Mus musculus, Comparative Toxicogenomics Database, MeSH D000122

Interactions in context:
- ACHE protein results in increased hydrolysis of Acetylthiocholine (PMID 22407886, 22940283)
